Pathway figure: Role of statins and PCSK9 inhibitors in COVID-19 pathophysiology and complications
Paper: Statins and PCSK9 inhibitors: What is their role in coronavirus disease 2019?. Fotios Barkas, et al. Med Hypotheses. 2020 Dec 9 ;146:110452-110452. PMC7724447, F1
Possible Homo sapiens genes, matched automatically to the figure's text: PCSK9, ACE2, LDLR, MYD88

Caption: Potential role of statins and PCSK9 inhibitors in COVID-19 pathophysiology and complications. I) SARS-CoV-2 infectivity. Statins are potent inhibitors of SARS-CoV-2 main protease (1). Effective cholesterol reduction by statins or PCSK9 inhibitors could suppress SARS-CoV-2 infection by either blocking its entry into the host cells or inhibiting its replication through the disruption of lipid rafts (2). II) Pneumonia and sepsis. Statins have been associated with improved outcomes in patients with viral pneumonia (3). III) Innate immunity (acute respiratory distress syndrome, cytokine release syndrome). Statins and PCSK9 exert immunomodulator properties (4): a) Statins inhibit the rate-limiting enzyme of mevalonate pathway leading to reduced levels of its downstream products. These are critical for GTPases mediating multiple steps in the immune response, such as cell migration, activation, signaling and cytokine production; b) Statins suppress toll-like receptor expression leading to an immune response shift towards anti-inflammatory response; c) Statins stabilize the levels of MyD88 after a proinflammatory trigger, such as hypoxia, and attenuate the activation of NF-κB; d) Statin-induced up-regulation of ACE2 receptors potentially ameliorates the cytokine release due to the increased production of angiotensin 1–7; e) The over-expression of low-density lipoprotein receptors by statins and PCSK9 inhibitors could increase endotoxin clearance and inhibit the initiation of an unbridle systemic inflammatory response; f) Statins have been associated with better outcomes in patients with hyper-inflammatory acute respiratory distress syndrome; g) PCSK9 loss-of-function (LOF) genetic variants have been associated with improved survival in septic shock patients and a decrease in inflammatory cytokine response both in septic shock patients and healthy volunteers after lipopolysaccharide administration. IV) Cardiovascular complications. Statins and PCSK9 inhibitors are associated with improved endothelial function, reduced oxidative stress, less platelet adhesion (5) and increased atherosclerotic plaque stability (6). Statins may protect against heart failure development (7) and exert anti-arrhythmic properties (8). V) Thromboembolic complications. Human and experimental studies suggest that both statins and PCSK9 inhibitors exert antithrombotic properties (9). Abbreviations: ACE2, angiotensin-converting enzyme 2; COVID-19, coronavirus disease 2019; GTPases, hydrolases of nucleotide guanosine triphosphate; LDLR, low-density lipoprotein receptor; MyD88, myeloid differentiation primary response 88; NF-κΒ, nuclear factor kappa-light-chain-enhancer of activated B cells; PCSK9, proprotein convertase subtilisin/kexin type 9; SARS-CoV-2, severe acute respiratory syndrome coronavirus 2; TLR, toll-like receptor.
